Pathway figure: Dopamine signaling pathway
Paper: Chemical and Genetic Zebrafish Models to Define Mechanisms of and Treatments for Dopaminergic Neurodegeneration. Ola Wasel, et al. Int J Mol Sci. 2020 Sep;21(17):5981. PMC7503535, F1
Candidate Homo sapiens genes, from OCR of the figure and alias matching: DDC, SLC6A3, COMT, DESI1, SLC35G1, SLC18A2

Caption: Dopamine signaling pathway. Tyrosine is converted to L-DOPA by the rate limiting step enzyme, tyrosine hydroxylase (TH). Then dopamine is synthesized by action of the aromatic amino acid decarboxylase (AADC). Dopamine is packed in the cytosol via vesicular monoamine transporter 2 (Vmat2). Dopamine is then released from vesicles into the synaptic cleft in response to an action potential. Dopamine can either bind to D1 receptor and activate adenylate cyclase and consequently activate downstream signaling through cAMP, or bind D2 receptor and inhibit adenylate cyclase and downstream signaling. Reuptake of dopamine from the synaptic cleft to the cytosol occurs through the dopamine transporter (DAT). Then dopamine can either be degraded to 3,4-dihydroxyphenylacetic acid (DOPAC) via monoamine oxidase (MAO) or repacked in vesicles via Vmat2. Dopamine can also be degraded in the synaptic cleft via catechol-O-methyltransferase (COMT) to 3 methyltyramine (3MT). Extracellular dopamine can bind to the D2 autoreceptor, which inhibits the synthesis of dopamine. Created with BioRender.com.
